MNXR116321: chloromuconate cycloisomerase

Reaction: 2-(2,4-dichloro-5-oxofuran-2-yl)propanoate (MNXM164094) + H(+) (MNXM1) = 3,5-Dichloro-2-methylmuconate (MNXM5499)
Mass and charge balanced.
Compounds:
- 2-(2,4-dichloro-5-oxofuran-2-yl)propanoate (MNXM164094; metacycM:CPD-18475), C7H5Cl2O4, charge -1, SMILES CC(C(=O)[O-])C1(Cl)C=C(Cl)C(=O)O1
- H(+) (MNXM1; mnx:PROTON), H, charge 1, SMILES [H+]
- 3,5-Dichloro-2-methylmuconate (MNXM5499; chebi:81654), C7H6Cl2O4, charge 0, SMILES C/C(C(=O)O)=C(Cl)/C=C(/Cl)C(=O)O
EC numbers: 5.5.1.7 (chloromuconate cycloisomerase)

The same reaction in each source database:
- MetaCyc RXN-10100: 2-(2,4-dichloro-5-oxofuran-2-yl)propanoate <=> 3,5-dichloro-2-methyl-muconate + H+
- ModelSEED rxn46386: 2-(2,4-dichloro-5-oxofuran-2-yl)propanoate = H+ + 3,5-Dichloro-2-methylmuconate
